SEN1 (SGD:S000004422)
GO-CAM causal activity model. Organism: Saccharomyces cerevisiae S288C.

Annotated activities:
- SEN1 has 5'-3' DNA helicase activity; part of double-strand break repair involved in meiotic recombination; part of premeiotic DNA replication [PMID 26198638, PMID 41379861]
- SEN1 has 5'-3' DNA/RNA helicase activity [PMID 26198638]
- SEN1 has mRNA binding [PMID 23222640]
- SEN1 acts in cell redox homeostasis [PMID 27718307]
- SEN1 acts in tRNA processing [PMID 9365256]
- SEN1 acts in termination of RNA polymerase II transcription [PMID 17157256]
- SEN1 acts in transcription-coupled nucleotide-excision repair [PMID 27179024]
- SEN1 acts in rRNA processing [PMID 9365256]
- SEN1 acts in sno(s)RNA 3'-end processing [PMID 11565036]
- SEN1 acts causally upstream of or within R-loop processing [PMID 34294712]
- SEN1 acts in regulation of transcription by RNA polymerase II (part of DNA damage response) [PMID 23741394]
- SEN1 acts in DNA-templated transcription termination [PMID 23748379]
- SEN1 acts in snRNA processing [PMID 9365256]
- SEN1 acts in DNA-templated DNA replication maintenance of fidelity [PMID 23141540]
- SEN1 acts in mRNA 3'-end processing [PMID 11565036]
- SEN1 has protein domain specific binding [PMID 22286094]
Other statements:
- SEN1 (located in cytoplasm) [PMID 23222640]
- SEN1 (located in nucleus) [PMID 8544822]
- SEN1 (located in replication fork) [PMID 23141540]
- SEN1 (part of Nrd1 complex) [PMID 16427013]